amyloid beta-protein (1-42) (part 2 of 2)
Mus musculus, Comparative Toxicogenomics Database, MeSH C075222

- PF-06840003 inhibits the reaction [[amyloid beta-protein (1-42) binds to MAPT protein] which results in decreased abundance of Glyceraldehyde 3-Phosphate] (PMID 39172838)
- PF-06840003 inhibits the reaction [[amyloid beta-protein (1-42) binds to MAPT protein] which results in decreased abundance of Lactic Acid] (PMID 39172838)
- PF-06840003 inhibits the reaction [[amyloid beta-protein (1-42) binds to MAPT protein] which results in decreased abundance of Phosphoenolpyruvate] (PMID 39172838)
- PF-06840003 inhibits the reaction [[amyloid beta-protein (1-42) binds to MAPT protein] which results in decreased abundance of Pyruvic Acid] (PMID 39172838)
- PF-06840003 inhibits the reaction [[amyloid beta-protein (1-42) binds to MAPT protein] which results in decreased expression of MXI1 mRNA] (PMID 39172838)
- PF-06840003 inhibits the reaction [[amyloid beta-protein (1-42) binds to MAPT protein] which results in decreased expression of PFKFB3 mRNA] (PMID 39172838)
- PF-06840003 inhibits the reaction [[amyloid beta-protein (1-42) binds to MAPT protein] which results in decreased expression of PGAM1 mRNA] (PMID 39172838)
- PF-06840003 inhibits the reaction [[amyloid beta-protein (1-42) binds to MAPT protein] which results in decreased expression of PGK1 mRNA] (PMID 39172838)
- PF-06840003 inhibits the reaction [[amyloid beta-protein (1-42) binds to MAPT protein] which results in decreased expression of PKM mRNA] (PMID 39172838)
- PF-06840003 inhibits the reaction [[amyloid beta-protein (1-42) binds to MAPT protein] which results in decreased expression of TPI1 mRNA] (PMID 39172838)
- PF-06840003 inhibits the reaction [[amyloid beta-protein (1-42) binds to MAPT protein] which results in increased abundance of Glucose] (PMID 39172838)
- PF-06840003 inhibits the reaction [[amyloid beta-protein (1-42) binds to MAPT protein] which results in increased abundance of Kynurenine] (PMID 39172838)
- PF-06840003 inhibits the reaction [[amyloid beta-protein (1-42) binds to MAPT protein] which results in increased expression of NFKB1 mRNA] (PMID 39172838)
- PF-06840003 inhibits the reaction [[amyloid beta-protein (1-42) binds to MAPT protein] which results in increased expression of SLC2A3 mRNA] (PMID 39172838)
- PF-06840003 inhibits the reaction [[amyloid beta-protein (1-42) binds to MAPT protein] which results in increased expression of TIPARP mRNA] (PMID 39172838)
- PF-06840003 inhibits the reaction [[amyloid beta-protein (1-42) binds to MAPT protein] which results in increased expression of UGT1A6A mRNA] (PMID 39172838)
- PF-06840003 inhibits the reaction [[amyloid beta-protein (1-42) binds to MAPT protein] which results in increased expression of VAV3 mRNA] (PMID 39172838)
- amyloid beta-protein (1-42) results in increased phosphorylation of and results in increased degradation of NFKBIA protein (PMID 35714925)
- gamma-glutamylcysteine inhibits the reaction [amyloid beta-protein (1-42) results in increased phosphorylation of and results in increased degradation of NFKBIA protein] (PMID 35714925)
- amyloid beta-protein (1-42) promotes the reaction [RELA protein binds to NOS2 promoter] (PMID 35714925)
- gamma-glutamylcysteine inhibits the reaction [amyloid beta-protein (1-42) promotes the reaction [RELA protein binds to NOS2 promoter]] (PMID 35714925)
- gamma-glutamylcysteine inhibits the reaction [amyloid beta-protein (1-42) results in increased expression of NOS2 protein] (PMID 35714925)
- NR4A2 protein affects the reaction [amyloid beta-protein (1-42) results in increased expression of NOS2 protein] (PMID 35714925)
- NR4A2 protein affects the reaction [gamma-glutamylcysteine inhibits the reaction [amyloid beta-protein (1-42) promotes the reaction [RELA protein binds to NOS2 promoter]]] (PMID 35714925)
- NR4A2 protein affects the reaction [gamma-glutamylcysteine inhibits the reaction [amyloid beta-protein (1-42) results in increased expression of NOS2 protein]] (PMID 35714925)
- gamma-glutamylcysteine promotes the reaction [amyloid beta-protein (1-42) results in increased expression of NR4A2 mRNA] (PMID 35714925)
- gamma-glutamylcysteine promotes the reaction [amyloid beta-protein (1-42) results in increased expression of NR4A2 protein] (PMID 35714925)
- NR4A2 protein affects the reaction [amyloid beta-protein (1-42) results in increased secretion of TNF protein] (PMID 35714925)
- NR4A2 protein affects the reaction [gamma-glutamylcysteine inhibits the reaction [amyloid beta-protein (1-42) results in increased expression of PTGS2 protein]] (PMID 35714925)
- NR4A2 protein affects the reaction [gamma-glutamylcysteine inhibits the reaction [amyloid beta-protein (1-42) results in increased secretion of TNF protein]] (PMID 35714925)
- gamma-glutamylcysteine inhibits the reaction [amyloid beta-protein (1-42) results in increased expression of PTGS2 protein] (PMID 35714925)
- Cannabidiol inhibits the reaction [amyloid beta-protein (1-42) results in decreased expression of SYP protein] (PMID 33817834)
- gamma-glutamylcysteine inhibits the reaction [amyloid beta-protein (1-42) results in increased secretion of TNF protein] (PMID 35714925)
- Serine analog inhibits the reaction [amyloid beta-protein (1-42) results in increased expression of TNF protein] (PMID 32781134)
- Sodium Benzoate inhibits the reaction [amyloid beta-protein (1-42) results in increased expression of TNF protein] (PMID 32781134)

Effects on cell and tissue processes:
- amyloid beta-protein (1-42) results in decreased cAMP-dependent protein kinase activity, in Hippocampus (PMID 36870467)
- amyloid beta-protein (1-42) results in decreased cAMP-dependent protein kinase activity, in Prefrontal Cortex (PMID 36870467)
- Vorinostat inhibits the reaction [amyloid beta-protein (1-42) results in decreased cAMP-dependent protein kinase activity], in Hippocampus (PMID 36870467)
- Vorinostat inhibits the reaction [amyloid beta-protein (1-42) results in decreased cAMP-dependent protein kinase activity], in Prefrontal Cortex (PMID 36870467)
- amyloid beta-protein (1-42) affects cAMP metabolic process, in Hippocampus (PMID 36870467)
- amyloid beta-protein (1-42) affects cAMP metabolic process, in Prefrontal Cortex (PMID 36870467)
- [amyloid beta-protein (1-42) affects cAMP metabolic process] which results in decreased abundance of Cyclic AMP, in Hippocampus (PMID 36870467)
- [amyloid beta-protein (1-42) affects cAMP metabolic process] which results in decreased abundance of Cyclic AMP, in Prefrontal Cortex (PMID 36870467)
- Vorinostat inhibits the reaction [[amyloid beta-protein (1-42) affects cAMP metabolic process] which results in decreased abundance of Cyclic AMP], in Hippocampus (PMID 36870467)
- Vorinostat inhibits the reaction [[amyloid beta-protein (1-42) affects cAMP metabolic process] which results in decreased abundance of Cyclic AMP], in Prefrontal Cortex (PMID 36870467)
- [amyloid beta-protein (1-42) binds to MAPT protein] inhibits the reaction [PF-06840003 results in increased cellular respiration], in Astrocytes, Cells, Cultured (PMID 39172838)
- [amyloid beta-protein (1-42) binds to MAPT protein] which results in decreased cellular respiration, in Astrocytes, Cells, Cultured (PMID 39172838)
- amyloid beta-protein (1-42) affects detection of oxidative stress, in Microglia, Cell Line (PMID 35714925)
- amyloid beta-protein (1-42) affects detection of oxidative stress, in Microglia, Cells, Cultured (PMID 35714925)
- [amyloid beta-protein (1-42) affects detection of oxidative stress] which results in increased abundance of Malondialdehyde, in Microglia, Cell Line (PMID 35714925)
- [amyloid beta-protein (1-42) affects detection of oxidative stress] which results in increased abundance of Reactive Oxygen Species, in Microglia, Cell Line (PMID 35714925)
- [amyloid beta-protein (1-42) affects detection of oxidative stress] which results in increased abundance of Reactive Oxygen Species, in Microglia, Cells, Cultured (PMID 35714925)
- gamma-glutamylcysteine inhibits the reaction [[amyloid beta-protein (1-42) affects detection of oxidative stress] which results in increased abundance of Malondialdehyde], in Microglia, Cell Line (PMID 35714925)
- gamma-glutamylcysteine inhibits the reaction [[amyloid beta-protein (1-42) affects detection of oxidative stress] which results in increased abundance of Reactive Oxygen Species], in Microglia, Cell Line (PMID 35714925)
- gamma-glutamylcysteine inhibits the reaction [[amyloid beta-protein (1-42) affects detection of oxidative stress] which results in increased abundance of Reactive Oxygen Species], in Microglia, Cells, Cultured (PMID 35714925)
- amyloid beta-protein (1-42) results in decreased glucose metabolic process, in Brain (PMID 32781134)
- [DAO protein co-treated with amyloid beta-protein (1-42)] results in decreased glucose metabolic process, in Brain (PMID 32781134)
- amyloid beta-protein (1-42) affects glutathione metabolic process, in Microglia, Cell Line (PMID 35714925)
- amyloid beta-protein (1-42) affects glutathione metabolic process, in Microglia, Cells, Cultured (PMID 35714925)
- [amyloid beta-protein (1-42) affects glutathione metabolic process] which results in decreased abundance of Glutathione, in Microglia, Cell Line (PMID 35714925)
- [amyloid beta-protein (1-42) affects glutathione metabolic process] which results in decreased abundance of Glutathione, in Microglia, Cells, Cultured (PMID 35714925)
- gamma-glutamylcysteine inhibits the reaction [[amyloid beta-protein (1-42) affects glutathione metabolic process] which results in decreased abundance of Glutathione], in Microglia, Cell Line (PMID 35714925)
- gamma-glutamylcysteine inhibits the reaction [[amyloid beta-protein (1-42) affects glutathione metabolic process] which results in decreased abundance of Glutathione], in Microglia, Cells, Cultured (PMID 35714925)
- [amyloid beta-protein (1-42) binds to MAPT protein] which affects glycolytic process, in Astrocytes, Cells, Cultured (PMID 39172838)
- [[amyloid beta-protein (1-42) binds to MAPT protein] which affects glycolytic process] which results in decreased abundance of alpha-glycerophosphoric acid, in Astrocytes, Cells, Cultured (PMID 39172838)
- [[amyloid beta-protein (1-42) binds to MAPT protein] which affects glycolytic process] which results in decreased abundance of fructose-1,6-diphosphate, in Astrocytes, Cells, Cultured (PMID 39172838)
- [[amyloid beta-protein (1-42) binds to MAPT protein] which affects glycolytic process] which results in decreased abundance of Phosphoenolpyruvate, in Astrocytes, Cells, Cultured (PMID 39172838)
- Kynurenine promotes the reaction [[[amyloid beta-protein (1-42) binds to MAPT protein] which affects glycolytic process] which results in decreased abundance of fructose-1,6-diphosphate], in Astrocytes, Cells, Cultured (PMID 39172838)
- amyloid beta-protein (1-42) results in increased histone deacetylase activity, in Hippocampus (PMID 36870467)
- amyloid beta-protein (1-42) results in increased histone deacetylase activity, in Prefrontal Cortex (PMID 36870467)
- Vorinostat inhibits the reaction [amyloid beta-protein (1-42) results in increased histone deacetylase activity], in Hippocampus (PMID 36870467)
- Vorinostat inhibits the reaction [amyloid beta-protein (1-42) results in increased histone deacetylase activity], in Prefrontal Cortex (PMID 36870467)
- amyloid beta-protein (1-42) results in decreased histone H3 acetylation, in Hippocampus (PMID 36870467)
- amyloid beta-protein (1-42) results in decreased histone H3 acetylation, in Prefrontal Cortex (PMID 36870467)
- Vorinostat inhibits the reaction [amyloid beta-protein (1-42) results in decreased histone H3 acetylation], in Hippocampus (PMID 36870467)
- Vorinostat inhibits the reaction [amyloid beta-protein (1-42) results in decreased histone H3 acetylation], in Prefrontal Cortex (PMID 36870467)
- amyloid beta-protein (1-42) results in decreased histone H4 acetylation, in Hippocampus (PMID 36870467)
- amyloid beta-protein (1-42) results in decreased histone H4 acetylation, in Prefrontal Cortex (PMID 36870467)
- Vorinostat inhibits the reaction [amyloid beta-protein (1-42) results in decreased histone H4 acetylation], in Hippocampus (PMID 36870467)
- Vorinostat inhibits the reaction [amyloid beta-protein (1-42) results in decreased histone H4 acetylation], in Prefrontal Cortex (PMID 36870467)
- [bafilomycin A1 affects import into cell] which results in increased import of amyloid beta-protein (1-42), in Microglia, Cell Line, Transformed (PMID 35643125)
- [GW 4869 affects import into cell] which results in increased import of amyloid beta-protein (1-42), in Microglia, Cell Line, Transformed (PMID 35643125)
- GW 4869 promotes the reaction [[Methamphetamine affects import into cell] which results in increased import of amyloid beta-protein (1-42)], in Microglia, Cell Line, Transformed (PMID 35643125)
- [Methamphetamine affects import into cell] which results in increased import of amyloid beta-protein (1-42), in Microglia, Cell Line, Transformed (PMID 35643125)
- Methamphetamine inhibits the reaction [[bafilomycin A1 affects import into cell] which results in increased import of amyloid beta-protein (1-42)], in Microglia, Cell Line, Transformed (PMID 35643125)
- Methamphetamine promotes the reaction [[GW 4869 affects import into cell] which results in increased import of amyloid beta-protein (1-42)], in Microglia, Cell Line, Transformed (PMID 35643125)
- [amyloid beta-protein (1-42) binds to amyloid beta-protein (1-42)] which affects kynurenine metabolic process, in Astrocytes, Cells, Cultured (PMID 39172838)
- [[amyloid beta-protein (1-42) binds to amyloid beta-protein (1-42)] which affects kynurenine metabolic process] which results in increased abundance of Kynurenine, in Astrocytes, Cells, Cultured (PMID 39172838)
- PF-06840003 inhibits the reaction [[[amyloid beta-protein (1-42) binds to amyloid beta-protein (1-42)] which affects kynurenine metabolic process] which results in increased abundance of Kynurenine], in Astrocytes, Cells, Cultured (PMID 39172838)
- amyloid beta-protein (1-42) results in decreased locomotion involved in locomotory behavior (PMID 32781134)
- Serine analog inhibits the reaction [amyloid beta-protein (1-42) results in decreased locomotion involved in locomotory behavior] (PMID 32781134)
- amyloid beta-protein (1-42) results in decreased memory (PMID 32781134)
- Serine analog inhibits the reaction [amyloid beta-protein (1-42) results in decreased memory] (PMID 32781134)
- Sodium Benzoate inhibits the reaction [amyloid beta-protein (1-42) results in decreased memory] (PMID 32781134)
- [amyloid beta-protein (1-42) results in increased expression of AIF1 protein] which results in increased microglial cell activation, in Hippocampus (PMID 35714925)
- gamma-glutamylcysteine inhibits the reaction [[amyloid beta-protein (1-42) results in increased expression of AIF1 protein] which results in increased microglial cell activation], in Hippocampus (PMID 35714925)
- Cannabidiol inhibits the reaction [amyloid beta-protein (1-42) results in decreased neuron projection development], in Hippocampus, Neurons, Cells, Cultured, Neurites (PMID 33817834)
- amyloid beta-protein (1-42) affects nitric oxide metabolic process, in Microglia, Cell Line (PMID 35714925)
- amyloid beta-protein (1-42) affects nitric oxide metabolic process, in Microglia, Cells, Cultured (PMID 35714925)
- [amyloid beta-protein (1-42) affects nitric oxide metabolic process] which results in increased abundance of Nitric Oxide, in Microglia, Cells, Cultured (PMID 35714925)
- [amyloid beta-protein (1-42) affects nitric oxide metabolic process] which results in increased secretion of Nitric Oxide, in Microglia, Cell Line (PMID 35714925)
- gamma-glutamylcysteine inhibits the reaction [[amyloid beta-protein (1-42) affects nitric oxide metabolic process] which results in increased abundance of Nitric Oxide], in Microglia, Cells, Cultured (PMID 35714925)
- gamma-glutamylcysteine inhibits the reaction [[amyloid beta-protein (1-42) affects nitric oxide metabolic process] which results in increased secretion of Nitric Oxide], in Microglia, Cell Line (PMID 35714925)
- [Lithium deficiency results in increased positive regulation of amyloid-beta formation] which results in increased abundance of amyloid beta-protein (1-42), in Brain (PMID 40770094)
- amyloid beta-protein (1-42) results in decreased superoxide dismutase activity, in Microglia, Cell Line (PMID 35714925)
- gamma-glutamylcysteine inhibits the reaction [amyloid beta-protein (1-42) results in decreased superoxide dismutase activity], in Microglia, Cell Line (PMID 35714925)
- [amyloid beta-protein (1-42) binds to amyloid beta-protein (1-42)] which affects tryptophan metabolic process, in Astrocytes, Cells, Cultured (PMID 39172838)
- [[amyloid beta-protein (1-42) binds to amyloid beta-protein (1-42)] which affects tryptophan metabolic process] which results in decreased abundance of Tryptophan, in Astrocytes, Cells, Cultured (PMID 39172838)
- PF-06840003 inhibits the reaction [[[amyloid beta-protein (1-42) binds to amyloid beta-protein (1-42)] which affects tryptophan metabolic process] which results in decreased abundance of Tryptophan], in Astrocytes, Cells, Cultured (PMID 39172838)
